cry1b (ZFIN:ZDB-GENE-010426-3)
GO-CAM causal activity model. Organism: Danio rerio.

Annotated activities:
- cry1b acts causally upstream of or within regulation of gene expression [PMID 27171500]
- cry1b acts causally upstream of or within negative regulation of DNA-templated transcription [PMID 25630924]
Other statements:
- cry1b (located in nucleus) [PMID 25630924]